HNRNPD: pathway-derived functional interactions
Reactome functional interaction network. Organism: Homo sapiens.

HNRNPD acts on [catalysis, same complex, shared input] ACIN1, AQR, BCAS2, BUD13, BUD31, C9ORF78, CACTIN, CASC3, CCAR1, CCDC12, CDC40, CDC5L, CHERP, CRNKL1, CTNNBL1, CWC15, CWC22, CWC25, CWC27, DDX41, DDX42, DDX46, DHX16, DHX35, DHX38, DHX8, DNAJC8, EIF4A3, FAM32A, FAM50A, GPATCH1, GPKOW, HSPA8, ISY1, LENG1, MAGOH, MAGOHB, MFAP1, NKAP, NSRP1, PHF5A, PLRG1, PNN, PPIE, PPIG, PPIL1, PPIL2, PPIL3, PPIL4, PPP1R8, PPWD1, PRCC, PRKRIP1, PRPF18, PRPF19, PRPF38A, PUF60, RBM17, RBM22, RBM5, RBM8A, RBMX2, RNF113A, RNPS1, SAP18, SDE2, SF3A1, SF3A2, SF3A3, SF3B1, SF3B2, SF3B3, SF3B4, SF3B5, SF3B6, SLU7, SMNDC1, SNIP1, SNRPA1, SNRPB2, SNRPN, SNW1, STEEP1, SYF2, TCERG1, U2SURP, UBL5, UPF3B, WBP4, WDR70, XAB2, YJU2, ZMAT2, ZNF830.
HNRNPD acts on [catalysis, shared input] CWF19L2, GCFC2, TFIP11.
HNRNPD acts on and is acted on by [catalysis, same complex, shared input] DHX15, PQBP1, SNRPB, SNRPD1, SNRPD2, SNRPD3, SNRPE, SNRPF, SNRPG, WBP11.
HNRNPD is acted on by [catalysis] ADRM1, PSMA1, PSMA2, PSMA3, PSMA4, PSMA5, PSMA6, PSMA7, PSMB1, PSMB2, PSMB3, PSMB4, PSMB5, PSMB6, PSMB7, PSMC1, PSMC2, PSMC3, PSMC4, PSMC5, PSMC6, PSMD1, PSMD11, PSMD12, PSMD13, PSMD14, PSMD2, PSMD3, PSMD6, PSMD7, PSMD8, SEM1.
HNRNPD is acted on by [expression control] YY1.
HNRNPD is functionally linked, without direction, to [same complex, same reaction] HSPA1B.
HNRNPD is functionally linked, without direction, to [same complex, shared input] ALYREF, DDX23, DDX39B, DDX5, DHX9, EFTUD2, EIF4G1, GTF2F1, GTF2F2, HSPB1, HTATSF1, IK, LSM2, LSM3, LSM4, LSM5, LSM6, LSM7, LSM8, LUC7L3, MTREX, NCBP1, NCBP2, PABPC1, POLR2A, POLR2B, POLR2C, POLR2D, POLR2E, POLR2F, POLR2G, POLR2H, POLR2I, POLR2J, POLR2K, POLR2L, PPIH, PRP4K, PRPF3, PRPF31, PRPF4, PRPF40A, PRPF6, PRPF8, RBM25, RBM39, RBM42, RBM7, SART1, SF1, SMU1, SNRNP200, SNRNP27, SNRNP40, SNRNP70, SNRPA, SNRPC, SNU13, SRRM1, SRRM2, SRRT, SUGP1, TXNL4A, U2AF1, U2AF1L4, U2AF2, USP39.
HNRNPD is functionally linked, without direction, to [same complex] CD2BP2, CLP1, CPSF1, CPSF2, CPSF3, CPSF4, CPSF6, CPSF7, CSTF1, CSTF2, CSTF2T, CSTF3, ELAVL1, ELAVL2, FIP1L1, FUS, HNRNPA0, HNRNPA1, HNRNPA2B1, HNRNPA3, HNRNPC, HNRNPF, HNRNPH1, HNRNPH2, HNRNPK, HNRNPL, HNRNPM, HNRNPR, HNRNPU, HNRNPUL1, NUDT21, PABPN1, PAPOLA, PCBP1, PCBP2, PCF11, PTBP1, RBMX, SRSF1, SRSF11, SRSF2, SRSF3, SRSF4, SRSF5, SRSF6, SRSF7, SRSF9, SYMPK, WDR33, YBX1.
HNRNPD is functionally linked, without direction, to [shared input] RPS27A, UBA52, UBB, UBC.